csad (ZFIN:ZDB-GENE-041114-36)
Organism: Danio rerio
Type: Gene Ontology causal activity model

Annotated activities:
- csad acts causally upstream of or within heart development [mutant phenotype: PMID 22907836]
- csad acts causally upstream of or within taurine biosynthetic process [direct assay: PMID 28587202]
Other statements:
- csad has no recorded location [no data found: GO_REF:0000015]